Organism: Homo sapiens
Type: enzyme
EC: 6.5.1.1
Location: Nucleus
General function: Involved in DNA ligase (ATP) activity
Specific function: DNA ligase that seals nicks in double-stranded DNA during DNA replication, DNA recombination and DNA repair.
Domains: DNA_ligase_A_C (PF04679), DNA_ligase_A_M (PF01068), DNA_ligase_A_N (PF04675)

Reactions:
Adenosine triphosphate + (deoxyribonucleotide)(n) + (deoxyribonucleotide)(m) = Adenosine monophosphate + Pyrophosphate + (deoxyribonucleotide)(n + m) (experimental data)

Pathways:
Base excision repair (map03410); DNA replication (map03030); Mismatch repair (map03430); Nucleotide excision repair (map03420); Nucleotide Excision Repair (SMP00478)

Associated metabolites:
Adenosine monophosphate; Pyrophosphate; Adenosine triphosphate; Phosphate; Bleomycin (PMID 17202402)

Gene Ontology:
Biological process: base-excision repair; double-strand break repair via homologous recombination; cell division; anatomical structure morphogenesis; S phase of mitotic cell cycle; telomere maintenance via recombination; telomere maintenance via semi-conservative replication; DNA ligation involved in DNA repair; lagging strand elongation; nucleotide-excision repair, DNA gap filling; transcription-coupled nucleotide-excision repair
Cellular component: mitochondrion; nucleoplasm; chromosome
Function: binding; catalytic activity; nucleoside binding; purine nucleoside binding; adenyl nucleotide binding; adenyl ribonucleotide binding; atp binding; ligase activity; nucleic acid binding; dna binding; dna ligase (atp) activity; ligase activity, forming phosphoric ester bonds; dna ligase activity
Molecular function: metal ion binding; ATP binding; DNA binding; DNA ligase (ATP) activity
Process: metabolic process; macromolecule metabolic process; cellular macromolecule metabolic process; dna metabolic process; dna replication; dna ligation; dna ligation involved in dna repair; dna recombination; dna repair

References:
PMID 14702039, PMID 15489334, PMID 18669648, PMID 19690332, PMID 15302935, PMID 17081983, PMID 17924679, PMID 18187866, PMID 16964243, PMID 18220336, PMID 16959974, PMID 17693683, PMID 2204063, PMID 1881902, PMID 18655026, PMID 15565146, PMID 1581963

Protein: DNA ligase 1 (gene LIG1, UniProt P18858, HMDBP00660, locus 19q13.2-q13.3); also called DNA ligase I, Polydeoxyribonucleotide synthase [ATP] 1